Equation: 4-hydroxy-2,5-dimethyl-furan-3(2H)-one + NAD(+) = 4-hydroxy-5-methyl-2-methylenefuran-3(2H)-one + NADH + H(+)
Participants:
- 4-hydroxy-2,5-dimethyl-furan-3(2H)-one [4-hydroxy-2,5-dimethylfuran-3-one]: CHEBI:76247; formula C6H8O3, charge 0; SMILES CC1=C(O)C(=O)C(C)O1
- NAD(+) [NAD(1−)]: CHEBI:57540; formula C21H26N7O14P2, charge -1; SMILES NC(=O)c1ccc[n+]([C@@H]2O[C@H](COP(=O)([O-])OP(=O)([O-])OC[C@H]3O[C@@H](n4cnc5c(N)ncnc54)[C@H](O)[C@@H]3O)[C@@H](O)[C@H]2O)c1
- 4-hydroxy-5-methyl-2-methylenefuran-3(2H)-one [4-hydroxy-5-methyl-2-methylenefuran-3-one]: CHEBI:76245; formula C6H6O3, charge 0; SMILES C=C1OC(C)=C(O)C1=O
- NADH [NADH(2−)]: CHEBI:57945; formula C21H27N7O14P2, charge -2; SMILES NC(=O)C1=CN([C@@H]2O[C@H](COP(=O)([O-])OP(=O)([O-])OC[C@H]3O[C@@H](n4cnc5c(N)ncnc54)[C@H](O)[C@@H]3O)[C@@H](O)[C@H]2O)C=CC1
- H(+) [hydron]: CHEBI:15378; formula H, charge 1; SMILES [H+]
Reaction SMILES (left to right): CC1=C(O)C(=O)C(C)O1.NC(=O)C1=CC=C[N+]([C@@H]2O[C@H](COP(=O)([O-])OP(=O)([O-])OC[C@H]3O[C@@H](N4C=NC5=C4N=CN=C5N)[C@H](O)[C@@H]3O)[C@@H](O)[C@H]2O)=C1>>C=C1OC(C)=C(O)C1=O.NC(=O)C1=CN([C@@H]2O[C@H](COP(=O)([O-])OP(=O)([O-])OC[C@H]3O[C@@H](N4C=NC5=C4N=CN=C5N)[C@H](O)[C@@H]3O)[C@@H](O)[C@H]2O)C=CC1.[H+]
Status: approved, chemically balanced.

Literature: PMID:23589283, PMID:27865643, PMID:16517758, PMID:17636940

Enzyme classification: EC 1.3.1.105, 2-methylene-furan-3-one reductase
Cross-references: MetaCyc RXN-9563; KEGG R10592
Rhea entry RHEA:39115.
